# emindole-SB,NADPH:oxygen oxidoreductase (14,15-epoxidizing)
KEGG reaction R10351

## Equation
Emindole SB + Oxygen + NADPH + H+ <=> 14,15-Epoxyemindole SB + NADP+ + H2O

## Compounds
* H2O (C00001, H2O)
* NADPH (C00005, C21H30N7O17P3)
* NADP+ (C00006, C21H29N7O17P3)
* Oxygen (C00007, O2)
* H+ (C00080, H)
* Emindole SB (C20527, C28H39NO)
* 14,15-Epoxyemindole SB (C20529, C28H39NO2)

## Substrate-product pairs
* NADPH / NADP+ (RC00001)
* Emindole SB / 14,15-Epoxyemindole SB (RC00201)

## Pathways
* Indole diterpene alkaloid biosynthesis (map00403)
* Metabolic pathways (map01100)
* Biosynthesis of secondary metabolites (map01110)

## Modules
* Paspaline biosynthesis, geranylgeranyl-PP + indoleglycerol phosphate => paspaline (M00661)

## Enzymes
* (EC 1.14.13.-)

## Orthologs
* FAD dependent monooxygenase (PAXM, ATMM, K18386)
